Curated chemical-gene interactions, Comparative Toxicogenomics Database
Organism: Danio rerio

Effects on cell and tissue processes:
- the compound inhibits the reaction [Neomycin results in increased positive regulation of cell death], in Lateral Line System, Mechanoreceptors (PMID 30626089)

Compound: Plant Oils (MeSH D010938)
